Peptidoglycan biosynthesis in Bradyrhizobium diazoefficiens (strain JCM 10833 / BCRC 13528 / IAM 13628 / NBRC 14792 / USDA 110)

Class: Cell wall biogenesis

Member: D-alanine--D-alanine ligase A, gene ddlA (blr6438), UniProt Q89GA7, EC 6.3.2.4
  2 D-alanine + ATP = D-alanyl-D-alanine + ADP + phosphate + H(+) [RHEA:11224]
  Cofactors: Mg(2+), Mn(2+)
  Location: Cytoplasm
  Evidence for the pathway: by sequence model
Member: D-alanine--D-alanine ligase B, gene ddlA (blr3405), UniProt Q89PS5, EC 6.3.2.4
  2 D-alanine + ATP = D-alanyl-D-alanine + ADP + phosphate + H(+) [RHEA:11224]
  Cofactors: Mg(2+), Mn(2+)
  Location: Cytoplasm
  Function: Cell wall formation.
  Evidence for the pathway: by sequence model
Member: Phospho-N-acetylmuramoyl-pentapeptide-transferase, gene mraY (bll6605), UniProt Q89FU4, EC 2.7.8.13
  UDP-N-acetyl-alpha-D-muramoyl-L-alanyl-gamma-D-glutamyl-meso-2,6-diaminopimeloyl-D-alanyl-D-alanine + di-trans,octa-cis-undecaprenyl phosphate = di-trans,octa-cis-undecaprenyl diphospho-N-acetyl-alpha-D-muramoyl-L-alanyl-D-glutamyl-meso-2,6-diaminopimeloyl-D-alanyl-D-alanine + UMP [RHEA:28386]
  Cofactors: Mg(2+)
  Location: Cell inner membrane; Multi-pass membrane protein
  Function: Catalyzes the initial step of the lipid cycle reactions in the biosynthesis of the cell wall peptidoglycan: transfers peptidoglycan precursor phospho-MurNAc-pentapeptide from UDP-MurNAc-pentapeptide onto the lipid carrier undecaprenyl phosphate, yielding undecaprenyl-pyrophosphoryl-MurNAc-pentapeptide, known as lipid I.
  Evidence for the pathway: by sequence model
Member: Biosynthetic peptidoglycan transglycosylase, gene mtgA (blr0947), UniProt Q89VU8, EC 2.4.99.28
  [GlcNAc-(1->4)-Mur2Ac(oyl-L-Ala-gamma-D-Glu-L-Lys-D-Ala-D-Ala)](n)-di-trans,octa-cis-undecaprenyl diphosphate + beta-D-GlcNAc-(1->4)-Mur2Ac(oyl-L-Ala-gamma-D-Glu-L-Lys-D-Ala-D-Ala)-di-trans,octa-cis-undecaprenyl diphosphate = [GlcNAc-(1->4)-Mur2Ac(oyl-L-Ala-gamma-D-Glu-L-Lys-D-Ala-D-Ala)](n+1)-di-trans,octa-cis-undecaprenyl diphosphate + di-trans,octa-cis-undecaprenyl diphosphate + H(+) [RHEA:23708]
  Location: Cell inner membrane; Single-pass membrane protein
  Function: Peptidoglycan polymerase that catalyzes glycan chain elongation from lipid-linked precursors.
  Evidence for the pathway: by sequence model
Member: UDP-N-acetylglucosamine 1-carboxyvinyltransferase, gene murA (bll0822), UniProt Q89W71, EC 2.5.1.7
  phosphoenolpyruvate + UDP-N-acetyl-alpha-D-glucosamine = UDP-N-acetyl-3-O-(1-carboxyvinyl)-alpha-D-glucosamine + phosphate [RHEA:18681]
  Location: Cytoplasm
  Function: Cell wall formation. Adds enolpyruvyl to UDP-N-acetylglucosamine.
  Evidence for the pathway: by sequence model
Member: UDP-N-acetylenolpyruvoylglucosamine reductase, gene murB (bll6600), UniProt Q89FU9, EC 1.3.1.98
  UDP-N-acetyl-alpha-D-muramate + NADP(+) = UDP-N-acetyl-3-O-(1-carboxyvinyl)-alpha-D-glucosamine + NADPH + H(+) [RHEA:12248]
  Cofactors: FAD
  Location: Cytoplasm
  Evidence for the pathway: by sequence model
Member: UDP-N-acetylmuramate--L-alanine ligase, gene murC (bll6601), UniProt Q89FU8, EC 6.3.2.8
  UDP-N-acetyl-alpha-D-muramate + L-alanine + ATP = UDP-N-acetyl-alpha-D-muramoyl-L-alanine + ADP + phosphate + H(+) [RHEA:23372]
  Location: Cytoplasm
  Function: Cell wall formation.
  Evidence for the pathway: by sequence model
Member: UDP-N-acetylmuramoylalanine--D-glutamate ligase, gene murD (bll6604), UniProt Q89FU5, EC 6.3.2.9
  UDP-N-acetyl-alpha-D-muramoyl-L-alanine + D-glutamate + ATP = UDP-N-acetyl-alpha-D-muramoyl-L-alanyl-D-glutamate + ADP + phosphate + H(+) [RHEA:16429]
  Location: Cytoplasm
  Function: Cell wall formation. Catalyzes the addition of glutamate to the nucleotide precursor UDP-N-acetylmuramoyl-L-alanine (UMA).
  Evidence for the pathway: by sequence model
Member: UDP-N-acetylmuramoyl-L-alanyl-D-glutamate--2,6-diaminopimelate ligase, gene murE (bll6607), UniProt Q89FU2, EC 6.3.2.13
  UDP-N-acetyl-alpha-D-muramoyl-L-alanyl-D-glutamate + meso-2,6-diaminopimelate + ATP = UDP-N-acetyl-alpha-D-muramoyl-L-alanyl-gamma-D-glutamyl-meso-2,6-diaminopimelate + ADP + phosphate + H(+) [RHEA:23676]
  Cofactors: Mg(2+)
  Location: Cytoplasm
  Function: Catalyzes the addition of meso-diaminopimelic acid to the nucleotide precursor UDP-N-acetylmuramoyl-L-alanyl-D-glutamate (UMAG) in the biosynthesis of bacterial cell-wall peptidoglycan.
  Evidence for the pathway: by sequence model
Member: UDP-N-acetylglucosamine--N-acetylmuramyl-(pentapeptide) pyrophosphoryl-undecaprenol N-acetylglucosamine transferase, gene murG (bll6602), UniProt Q89FU7, EC 2.4.1.227
  di-trans,octa-cis-undecaprenyl diphospho-N-acetyl-alpha-D-muramoyl-L-alanyl-D-glutamyl-meso-2,6-diaminopimeloyl-D-alanyl-D-alanine + UDP-N-acetyl-alpha-D-glucosamine = di-trans,octa-cis-undecaprenyl diphospho-[N-acetyl-alpha-D-glucosaminyl-(1->4)]-N-acetyl-alpha-D-muramoyl-L-alanyl-D-glutamyl-meso-2,6-diaminopimeloyl-D-alanyl-D-alanine + UDP + H(+) [RHEA:31227]
  Location: Cell inner membrane; Peripheral membrane protein; Cytoplasmic side
  Evidence for the pathway: by sequence model
